Probable Ni/Fe-hydrogenase 2 b-type cytochrome subunit (hybB, b2995, UniProt P37180)

Organism: Escherichia coli K-12 MG1655
Location: Cell inner membrane; Multi-pass membrane protein
General function: Involved in metal ion binding
Specific function: Probable b-type cytochrome

Reactions:
2 Hydrogen ion + Hydrogen (gas) + Menaquinone 8 => Menaquinol 8 + 2 Hydrogen ion

Metabolites:
2-Demethylmenaquinol 8; 2-Demethylmenaquinone 8; Hydrogen (gas); Hydrogen ion; Menaquinol 8; Ubiquinol-8; Ubiquinone-8

References:
PMID 9278503, PMID 15919996, PMID 16738553, PMID 8021226